SAMSN1 (SAM domain, SH3 domain and nuclear localization signals 1)
Signalling relations curated in SPIKE. Organism: Homo sapiens.

- Interacts with: FASLG [PMID 19807924]